RHEA:56748: long-chain fatty acid omega-monooxygenase

Enzyme classification: EC 1.14.14.80, long-chain fatty acid omega-monooxygenase
Equation: an omega-methyl-long-chain fatty acid + reduced [NADPH--hemoprotein reductase] + O2 = an omega-hydroxy-long-chain fatty acid + oxidized [NADPH--hemoprotein reductase] + H2O + H(+)
Participants:
- an omega-methyl-long-chain fatty acid [ω-methyl-long-chain fatty acid anion]: CHEBI:140991; formula C2H3O2R, charge -1; SMILES C*C(=O)[O-]
- reduced [NADPH--hemoprotein reductase]: GENERIC:11964; reactive part FMNH2 (CHEBI:57618)
- O2 [dioxygen]: CHEBI:15379; formula O2, charge 0; SMILES O=O
- an omega-hydroxy-long-chain fatty acid [ω-hydroxy-long-chain fatty acid anion]: CHEBI:140992; formula C2H3O3R, charge -1; SMILES O=C([O-])*CO
- oxidized [NADPH--hemoprotein reductase]: GENERIC:11965; reactive part FMN (CHEBI:58210)
- H2O [water]: CHEBI:15377; formula H2O, charge 0; SMILES O
- H(+) [hydron]: CHEBI:15378; formula H, charge 1; SMILES [H+]
Reaction SMILES (left to right): C*C(=O)[O-].CC1=C(C)C=C2C(=C1)NC1=C(NC(=O)NC1=O)N2C[C@H](O)[C@H](O)[C@H](O)COP(=O)([O-])[O-].O=O>>O=C([O-])*CO.CC1=C(C)C=C2C(=C1)/N=C1/C(=O)[N-]C(=O)N=C1N2C[C@H](O)[C@H](O)[C@H](O)COP(=O)([O-])[O-].[H]O[H].[H+]
Status: approved, chemically balanced.
Gene Ontology function: GO:0102033 long-chain fatty acid omega-hydroxylase activity
Cross-references: MetaCyc RXN-16394
Specific form of: an omega-methyl fatty acid + reduced [NADPH--hemoprotein reductase] + O2 = an omega-hydroxy fatty acid + oxidized [NADPH--hemoprotein reductase] + H2O + H(+) (RHEA:39023)
General form of 8 reaction(s):
- (5Z,8Z,11Z,14Z)-eicosatetraenoate + reduced [NADPH--hemoprotein reductase] + O2 = 20-hydroxy-(5Z,8Z,11Z,14Z)-eicosatetraenoate + oxidized [NADPH--hemoprotein reductase] + H2O + H(+) (RHEA:39755)
- hexadecanoate + reduced [NADPH--hemoprotein reductase] + O2 = 16-hydroxyhexadecanoate + oxidized [NADPH--hemoprotein reductase] + H2O + H(+) (RHEA:40199)
- tetradecanoate + reduced [NADPH--hemoprotein reductase] + O2 = 14-hydroxytetradecanoate + oxidized [NADPH--hemoprotein reductase] + H2O + H(+) (RHEA:40203)
- (9Z)-octadecenoate + reduced [NADPH--hemoprotein reductase] + O2 = 18-hydroxy-(9Z)-octadecenoate + oxidized [NADPH--hemoprotein reductase] + H2O + H(+) (RHEA:41728)
- octadecanoate + reduced [NADPH--hemoprotein reductase] + O2 = 18-hydroxyoctadecanoate + oxidized [NADPH--hemoprotein reductase] + H2O + H(+) (RHEA:46356)
- 12-hydroxy-(5Z,8Z,10E,14Z)-eicosatetraenoate + reduced [NADPH--hemoprotein reductase] + O2 = 12,20-dihydroxy-(5Z,8Z,10E,14Z)-eicosatetraenoate + oxidized [NADPH--hemoprotein reductase] + H2O + H(+) (RHEA:48664)
- (9Z)-hexadecenoate + reduced [NADPH--hemoprotein reductase] + O2 = (9Z)-16-hydroxyhexadec-9-enoate + oxidized [NADPH--hemoprotein reductase] + H2O + H(+) (RHEA:60940)
- 15-hydroxy-(5Z,8Z,11Z,13E)-eicosatetraenoate + reduced [NADPH--hemoprotein reductase] + O2 = 15,20-dihydroxy-(5Z,8Z,11Z,13E)-eicosatetraenoate + oxidized [NADPH--hemoprotein reductase] + H2O + H(+) (RHEA:78611)

Enzymes curated in Swiss-Prot (21 proteins, 8 organisms):
- Arabidopsis thaliana (Mouse-ear cress): CYP86A1, Cytochrome P450 86A1 (P48422; experimental; PMID:9500987); CYP704B1, Cytochrome P450 704B1 (Q9C788; experimental; PMID:19700560)
- Homo sapiens (Human): CYP4A11, Cytochrome P450 4A11 (Q02928; physiological direction left-to-right; experimental; PMID:10553002, PMID:1739747, PMID:7679927, PMID:10620324); CYP4A22, Cytochrome P450 4A22 (Q5TCH4; experimental; PMID:10860550, PMID:31199497); CYP2U1, Cytochrome P450 2U1 (Q7Z449; physiological direction left-to-right; experimental; PMID:14660610, PMID:24563460); CYP4F11, Cytochrome P450 4F11 (Q9HBI6; physiological direction left-to-right; experimental; PMID:15364545, PMID:19932081, PMID:37373382)
- Rattus norvegicus (Rat): Cyp4a10, Cytochrome P450 4A10 (P08516; physiological direction left-to-right; experimental; PMID:10362749, PMID:10620324); Cyp4a2, Cytochrome P450 4A2 (P20816; experimental; PMID:1739747); Cyp4a14, Cytochrome P450 4A14 (P20817; experimental; PMID:10869363); Cyp2u1, Cytochrome P450 2U1 (Q4V8D1; physiological direction left-to-right; by similarity)
- Starmerella bombicola (Yeast) (Candida bombicola): cyp52M1, Cytochrome P450 52-M1 (B8QHP1; experimental; PMID:23516968, PMID:24242247); cyp52E3, Cytochrome P450 52-E3 (B8QHP3; experimental; PMID:24242247); cyp52N1, Cytochrome P450 52-N1 (B8QHP5; experimental; PMID:24242247)
- Bos taurus (Bovine): CYP2U1, Cytochrome P450 2U1 (Q0IIF9; physiological direction left-to-right; by similarity)
- Mus musculus (Mouse): Cyp4a10, Cytochrome P450 4A10 (O88833; physiological direction left-to-right; by similarity); Cyp2u1, Cytochrome P450 2U1 (Q9CX98; physiological direction left-to-right; by similarity)
- Oryctolagus cuniculus (Rabbit): CYP4A5, Cytochrome P450 4A5 (P14579; by similarity); CYP4A6, Cytochrome P450 4A6 (P14580; by similarity); CYP4A7, Cytochrome P450 4A7 (P14581; by similarity)
- Sus scrofa (Pig): CYP4A25, Cytochrome P450 4A25 (Q8SPK0; by similarity); CYP4A24, Cytochrome P450 4A24 (Q8SPK1; by similarity)

Literature: PMID:10620324, PMID:19700560, PMID:24242247, PMID:9500987
